sulfur volatiles biosynthesis

Organism: Arabidopsis thaliana
Source: AraCyc PMN 17

Identifier: PWY-6736
Pathway class: Metabolic Clusters; Sulfur Compound Metabolism
Linked pathways: thiocyanate -> glucosinolate activation
References: PMID 12369626, 18458837, 11752388

Summary:
Glucosinolates are substituted β-thioglucoside N-hydroxysulfates, formed by certain plants from any one of eight amino acids, namely, alanine, valine, leucine, isoleucine, phenylalanine, methionine, tyrosine and tryptophan. Over 115 naturally occurring glucosinolates have been identified [PMID 18458837]. Much of the diversity amongst glucosinolates arises from the addition of different sized alkyl groups to the side chain of the amino acids, principally valine, phenylalanine and methionine. Glucosinolates are found prominently in the order Brassicaceae, which includes cabbage, mustard, oilseed rape, broccoli, and the model plant Arabidopsis, and are responsible for the typical sharp taste and odor of these plants. The glucosinolates are hydrolyzed by the plant to compounds that are toxic to herbivores, and play an important role in plant defense. The hydrolysis of is catalyzed by myrosinases (b-thioglucoside glucohydrolase, EC 3.2.1.147 ), enzymes that are physically segregated from glucosinolates within the intact plant in specialized ''myrosin'' cells, and are brought into contact by tissue damage. The products of the myrosinase reaction are unstable aglycons, thiohydroximate-O-sulfates, that decompose to different types of products, depending on the chemical nature of the side chain of the parent glucosinolate and the conditions of hydrolysis. Products include nitriles, isothiocyanates, thiocyanates, oxazolidine-2-thiones, and epithionitriles. Glucosinolates with an aliphatic side chain are generally hydrolyzed to yield isothiocyanates at a neutral pH. However, acidic pH or the presence of Fe2+ ions favors the production of nitriles. In some plants, additional proteins are involved in glucosinolate hydrolysis. For example, it has been shown that the presence of an epithiospecifier protein (ESP) results in conversion of thiohydroximate-O-sulfates to bioactive nitriles or epithionitriles [PMID 11752388]. If the parent glucosinolate possessed a terminal alkene group, epithionitriles are formed (by transfer of the sulfur atom from the basic glucosinolate backbone to the terminal alkene residue of the side chain), whereas other glucosinolates are converted to simple nitriles. The protein appears to have no catalytic activity in the absence of myrosinase [PMID 4130022, 11752388, 15845404]. In the absence of ESP, as in some Capparales species, isothiocynates are the only breakdown products [PMID 11752388]. About this pathway : The hydrolysis products of glucosinolates are methylated to volatile sulfur compounds by five distinct isoforms of thiol methyltransferases (TMT) in Brassica oleracea. The produced sulfur volatiles play a role in anti-insect and anti-pathogen activities. The expression pattern of TMT's in cabbage correlated with the glucosinolate accumulation. These TMT's possess the methyltransferase signature in their sequence but had distinct functions from them [PMID 12369626].

Reactions in order:
1. S-adenosyl-L-methionine + a thiol => S-adenosyl-L-homocysteine + a methyl thioether + H+ (EC 2.1.1.9; THIOL-S-METHYLTRANSFERASE-RXN)
   enzyme: thiol S-methyltransferase, encoded by AT2G43910, AT1G69520, AT1G69523, AT3G01660, AT1G69526
   enzyme: thiol S-methyltransferase, gene not recorded; evidence: PMID 18522943. Note: Conversion of a xenobiotic (fenclorim) cysteine-S-conjugate to its corresponding S-methylated xenobiotic was detected in extracts from Arabidopsis cell suspension culture in a protein-dependent manner, in the presence of SAM. No thiol intermediate was detected suggesting that the C-S lyase and methyltransferase must act in a closely coordinated manner in the conversion. The combined enzyme activities were greatly enhanced in cells treated with fenclorim [PMID 18522943]. No gene has been identified for either of the enzyme activity.
2. S-adenosyl-L-methionine + thiocyanate => methyl thiocyanate + S-adenosyl-L-homocysteine (EC 2.1.1; RXN-12189)
   no enzyme is linked to this step in the database

Genes (5): HOL1, AT1G69520, AT1G69523, AT3G01660, AT1G69526
